selinexor
Homo sapiens, Comparative Toxicogenomics Database, MeSH C585161

Selinexor results in increased expression of protein:
- BBC3, H2AX, MDM2, TP53, TP73 (PMID 37899423)

Selinexor results in decreased expression of mRNA:
- MYC (PMID 37899423)

Selinexor results in decreased expression of protein:
- MYC (PMID 37899423)

Interactions in context:
- [selinexor co-treated with INCB057643] results in decreased phosphorylation of ATM protein (PMID 37899423)
- [selinexor co-treated with INCB057643] results in decreased phosphorylation of ATR protein (PMID 37899423)
- [INCB057643 co-treated with selinexor] results in increased expression of BBC3 protein (PMID 37899423)
- [selinexor co-treated with INCB057643] results in decreased phosphorylation of CHEK1 protein (PMID 37899423)
- [selinexor co-treated with INCB057643] results in decreased phosphorylation of CHEK2 protein (PMID 37899423)
- [selinexor co-treated with INCB057643] results in increased expression of H2AX protein (PMID 37899423)
- [INCB057643 co-treated with selinexor] results in increased expression of MDM2 protein (PMID 37899423)
- INCB057643 promotes the reaction [selinexor results in decreased expression of MYC mRNA] (PMID 37899423)
- INCB057643 promotes the reaction [selinexor results in decreased expression of MYC protein] (PMID 37899423)
- selinexor promotes the reaction [INCB057643 results in decreased expression of MYC mRNA] (PMID 37899423)
- selinexor promotes the reaction [INCB057643 results in decreased expression of MYC protein] (PMID 37899423)
- [INCB057643 co-treated with selinexor] results in increased expression of PMAIP1 protein (PMID 37899423)
- [INCB057643 co-treated with selinexor] results in increased expression of TP53 protein (PMID 37899423)
- [selinexor co-treated with INCB057643] results in decreased phosphorylation of WEE1 protein (PMID 37899423)

Effects on cell and tissue processes:
- INCB057643 promotes the reaction [selinexor results in increased apoptotic process], in Lymphocytes, Cell Line, Tumor (PMID 37899423)
- selinexor promotes the reaction [INCB057643 results in increased apoptotic process], in Lymphocytes, Cell Line, Tumor (PMID 37899423)
- selinexor results in increased apoptotic process, in Lymphocytes, Cell Line, Tumor (PMID 37899423)
- INCB057643 inhibits the reaction [selinexor results in decreased cell growth], in Lymphocytes, Cell Line, Tumor (PMID 37899423)
- selinexor inhibits the reaction [INCB057643 results in decreased cell growth], in Lymphocytes, Cell Line, Tumor (PMID 37899423)
- selinexor results in decreased cell growth, in Lymphocytes, Cell Line, Tumor (PMID 37899423)
- INCB057643 promotes the reaction [selinexor results in decreased cellular metabolic process], in Lymphocytes, Cell Line, Tumor (PMID 37899423)
- selinexor promotes the reaction [INCB057643 results in decreased cellular metabolic process], in Lymphocytes, Cell Line, Tumor (PMID 37899423)
- selinexor results in decreased cellular metabolic process, in Lymphocytes, Cell Line, Tumor (PMID 37899423)
